MNXR131932: mannosylglycoprotein endo-beta-mannosidase

Reaction: Man-alpha(1-6)Man (MNXM164902) + GlcNAc-beta(1-4)GlcNAc-pyridylamine (MNXM167805) = Man-alpha(1-6)Man-beta(1-4)GlcNAc-beta(1-4)GlcNAc-pyridylamine (MNXM168286) + H2O (WATER)
Not balanced or not checked.
Compounds:
- Man-alpha(1-6)Man (MNXM164902; sabiorkM:28671)
- GlcNAc-beta(1-4)GlcNAc-pyridylamine (MNXM167805; sabiorkM:28672)
- Man-alpha(1-6)Man-beta(1-4)GlcNAc-beta(1-4)GlcNAc-pyridylamine (MNXM168286; sabiorkM:28673)
- H2O (WATER; mnx:WATER), H2O, charge 0, SMILES [H]O[H]
EC numbers: 3.2.1.152 (mannosylglycoprotein endo-beta-mannosidase)

The same reaction in each source database:
- SABIO-RK 13307: H2O + Man-alpha(1-6)Man-beta(1-4)GlcNAc-beta(1-4)GlcNAc-pyridylamine = Man-alpha(1-6)Man + GlcNAc-beta(1-4)GlcNAc-pyridylamine
